NUAK1
Organism: Homo sapiens
Identifier: O60285
Protein name: NUAK family SNF1-like kinase 1

Regulation collected from pathway and interaction resources:
1. STK11 (Serine/threonine-protein kinase STK11) activates NUAK1 [BEL-Large-Corpus, PhosphoNetworks, PhosphoSite, REACH, RLIMS-P, SIGNOR, Sparser, dbPTM, iPTMnet, phosphoELM; PMID 14976552, 16488889, 21317932, 29566768, 19369195, 20354225]
2. AKT1 (RAC-alpha serine/threonine-protein kinase) activates NUAK1 [InnateDB, PhosphoSite, SIGNOR, SPIKE, dbPTM, iPTMnet, phosphoELM; PMID 12409306, 15060171, 12919958]
3. PLK1 (Serine/threonine-protein kinase PLK1) acts on NUAK1 [PhosphoSite, REACH, RLIMS-P, iPTMnet; PMID 24785407]
4. Signalling regulators without a cited paper, each acts on NUAK1: CDK1 [PhosphoSite]; PDK1 [PhosphoSite, phosphoELM]
5. Signalling regulators without a cited paper, each activates NUAK1: CSNK2A1, PRKCQ [PhosphoNetworks, Wang]; STK38L [PhosphoSite, Wang, iPTMnet, phosphoELM]
6. AR (Androgen receptor) regulates transcription of NUAK1 [HTRIdb; PMID 20610535]
7. hsa-miR-211 targets the mRNA of NUAK1 [miRTarBase; PMID 23934065]
8. hsa-miR-30b-5p targets the mRNA of NUAK1 [miRTarBase; PMID 31949655]
9. hsa-miR-424-5p targets the mRNA of NUAK1 [miRTarBase; PMID 34097192]
10. Phosphorylation at Thr211 by STK11 [BEL-Large-Corpus, KEA, PhosphoNetworks, PhosphoSite, REACH, RLIMS-P, SIGNOR, Sparser, dbPTM, phosphoELM; PMID 14976552, 21317932, 29566768, 19369195, 20354225]; STK38L [PhosphoSite, phosphoELM]
11. Phosphorylation at Ser445 by CDK1 [PhosphoSite]
12. Phosphorylation at Ser476 by PLK1 [PhosphoSite, REACH; PMID 24785407]
13. Phosphorylation at Ser480 by PLK1 [PhosphoSite, REACH, RLIMS-P; PMID 24785407]
14. Phosphorylation at Ser600 by AKT1 [PhosphoSite, SIGNOR, dbPTM, phosphoELM; PMID 12409306]; PDK1 [PhosphoSite, phosphoELM]
15. Binding partners, no direction known: PRKAR1A [HINT, SPIKE; PMID 17353931, 32707033, 17145710]; USP9X [HINT, SPIKE; PMID 18254724, 32707033, 16306228, 17145710]

Intercellular roles and location: intracellular, receptor